EC 4.4.1.19, phosphosulfolactate synthase (SABIO-RK enzyme)
Other names: (2R)-2-O-phospho-3-sulfolactate hydrogen-sulfite-lyase (phosphoenolpyruvate-forming); (2R)-phospho-3-sulfolactate synthase; (2R)-O-phospho-3-sulfolactate sulfo-lyase
Class: Lyases > Carbon-sulfur lyases > Carbon-sulfur lyases

Reactions measured:
- Phosphoenolpyruvate + Sulfite <-> (2R)-2-Phospho-3-sulfolactate